eicosanoyl-CoA + H2O = eicosanoate + CoA + H(+)
Rhea reaction RHEA:40147

Left side:
- eicosanoyl-CoA [icosanoyl-CoA(4−)]: CHEBI:57380; formula C41H70N7O17P3S, charge -4; SMILES CCCCCCCCCCCCCCCCCCCC(=O)SCCNC(=O)CCNC(=O)[C@H](O)C(C)(C)COP(=O)([O-])OP(=O)([O-])OC[C@H]1O[C@@H](n2cnc3c(N)ncnc32)[C@H](O)[C@@H]1OP(=O)([O-])[O-]
- H2O [water]: CHEBI:15377; formula H2O, charge 0; SMILES O
Right side:
- eicosanoate [icosanoate]: CHEBI:32360; formula C20H39O2, charge -1; SMILES CCCCCCCCCCCCCCCCCCCC(=O)[O-]
- CoA [coenzyme A(4−)]: CHEBI:57287; formula C21H32N7O16P3S, charge -4; SMILES CC(C)(COP(=O)([O-])OP(=O)([O-])OC[C@H]1O[C@@H](n2cnc3c(N)ncnc32)[C@H](O)[C@@H]1OP(=O)([O-])[O-])[C@@H](O)C(=O)NCCC(=O)NCCS
- H(+) [hydron]: CHEBI:15378; formula H, charge 1; SMILES [H+]
Reaction SMILES (left to right): CCCCCCCCCCCCCCCCCCCC(=O)SCCNC(=O)CCNC(=O)[C@H](O)C(C)(C)COP(=O)([O-])OP(=O)([O-])OC[C@H]1O[C@@H](N2C=NC3=C2N=CN=C3N)[C@H](O)[C@@H]1OP(=O)([O-])[O-].[H]O[H]>>CCCCCCCCCCCCCCCCCCCC(=O)[O-].CC(C)(COP(=O)([O-])OP(=O)([O-])OC[C@H]1O[C@@H](N2C=NC3=C2N=CN=C3N)[C@H](O)[C@@H]1OP(=O)([O-])[O-])[C@@H](O)C(=O)NCCC(=O)NCCS.[H+]
Status: approved, chemically balanced.
Gene Ontology function: GO:0052816 long-chain fatty acyl-CoA hydrolase activity
Cross-references: MetaCyc RXN-9629
Specific form of: a long-chain fatty acyl-CoA + H2O = a long-chain fatty acid + CoA + H(+) (RHEA:67680)

Enzymes curated in Swiss-Prot (15 proteins, 3 organisms):
- Homo sapiens (Human): ACOT8, Acyl-coenzyme A thioesterase 8 (O14734; physiological direction left-to-right; by similarity); ACOT2, Acyl-coenzyme A thioesterase 2, mitochondrial (P49753; physiological direction left-to-right; experimental; PMID:10944470, PMID:16940157); BAAT, Bile acid-CoA:amino acid N-acyltransferase (Q14032; physiological direction left-to-right; experimental; PMID:12810727); ACOT1, Acyl-coenzyme A thioesterase 1 (Q86TX2; physiological direction left-to-right; experimental; PMID:16940157); ACOT4, Peroxisomal succinyl-coenzyme A thioesterase (Q8N9L9; physiological direction left-to-right; experimental; PMID:16940157)
- Mus musculus (Mouse): Acot1, Acyl-coenzyme A thioesterase 1 (O55137; physiological direction left-to-right; experimental; PMID:11694534); Acot8, Acyl-coenzyme A thioesterase 8 (P58137; physiological direction left-to-right; experimental; PMID:11673457); Acot5, Acyl-coenzyme A thioesterase 5 (Q6Q2Z6; physiological direction left-to-right; experimental; PMID:15007068, PMID:16940157); Baat, Bile acid-CoA:amino acid N-acyltransferase (Q91X34; physiological direction left-to-right; by similarity); Acot3, Acyl-coenzyme A thioesterase 3 (Q9QYR7; physiological direction left-to-right; experimental; PMID:15007068, PMID:16940157); Acot2, Acyl-coenzyme A thioesterase 2, mitochondrial (Q9QYR9; physiological direction left-to-right; by similarity)
- Rattus norvegicus (Rat): Acot2, Acyl-coenzyme A thioesterase 2, mitochondrial (O55171; physiological direction left-to-right; experimental; PMID:7744868); Acot1, Acyl-coenzyme A thioesterase 1 (O88267; physiological direction left-to-right; by similarity); Baat, Bile acid-CoA:amino acid N-acyltransferase (Q63276; physiological direction left-to-right; by similarity); Acot8, Acyl-coenzyme A thioesterase 8 (Q8VHK0; physiological direction left-to-right; by similarity)

Literature: PMID:16940157, PMID:11673457, PMID:12810727
